Rasa3 (MGI:MGI:1197013)
GO-CAM causal activity model. Organism: Mus musculus.

Annotated activities:
- Rasa3 acts causally upstream of or within cellular response to heat [PMID 20661302]